Automatic matches of the figure's words to Homo sapiens gene names (unchecked): TRAF1, TRAF2, TRAF3, CCL2, IL1B, IL6, PTGS2, MMP9

Caption: Illustration of TNF signaling pathway influenced by major putative targets of GBKC.
Paper: Integrated Systems Pharmacology and Surface Plasmon Resonance Approaches to Reveal the Synergistic Effect of Multiple Components of Gu-Ben-Ke-Chuan Decoction on Chronic Bronchitis. Zhiqiang Luo, et al. J Inflamm Res. 2021;14:1455-1471. PMC8055291, Figure 5
Pathway figure: Illustration of TNF signaling pathway influenced by major putative targets of GBKC
